Congenital dyserythropoietic anemia, type III
Organism: Homo sapiens
Source: DisGeNet, disease

Members (5):
- CDAN1, CDIN1, KIF23, KLF1, SEC23B